A KEGG reference pathway (all organisms)

[Reaction sequence 1]
1) D-Mannose => D-Mannose 6-phosphate. Reaction R01326: ATP + D-Mannose <=> ADP + D-Mannose 6-phosphate [EC 2.7.1.1, 2.7.1.7]. Catalysed by hexokinase (HK, K00844). Genes: human HK1, HK2, HK3, HKDC1; budding yeast GLK1, EMI2, HXK1, HXK2, NGK1; Arabidopsis HXK3, HKL1, HXK2, ATHXK4, HXK1, HKL3.
2) Reaction R01818: D-Mannose 6-phosphate <=> D-Mannose 1-phosphate [EC 5.4.2.8]. Catalysed by phosphomannomutase (manB, K01840); phosphomannomutase / phosphoglucomutase (pmm-pgm, K15778); mannose-1-phosphate guanylyltransferase / phosphomannomutase (K16881); phosphomannomutase (PMM, K17497). Genes: human PMM1, PMM2; budding yeast SEC53; Arabidopsis PMM; E. coli cpsG.
3) D-Mannose 1-phosphate => GDP-mannose. Reaction R00885: GTP + D-Mannose 1-phosphate <=> Diphosphate + GDP-mannose [EC 2.7.7.13]. Catalysed by mannose-1-phosphate guanylyltransferase (GMPP, K00966); mannose-1-phosphate guanylyltransferase (manC, cpsB, K00971); mannose-1-phosphate guanylyltransferase / mannose-6-phosphate isomerase (algA, xanB, K16011); mannose-1-phosphate guanylyltransferase / phosphomannomutase (K16881). Genes: human GMPPB, GMPPA; budding yeast PSA1; Arabidopsis AT1G74910, AT2G04650, CYT1, AT3G55590, AT4G30570; E. coli cpsB.

[Reaction sequence 2]
1) D-Fructose 6-phosphate <=> D-Mannose 6-phosphate. Reaction R00772: D-Mannose 6-phosphate <=> D-Fructose 6-phosphate [EC 5.3.1.8]. Catalysed by mannose-6-phosphate isomerase (manA, MPI, K01809); glucose/mannose-6-phosphate isomerase (pgi-pmi, K15916); mannose-1-phosphate guanylyltransferase / mannose-6-phosphate isomerase (algA, xanB, K16011); mannose-6-phosphate isomerase (pmi, K28465). Genes: human MPI; budding yeast PMI40; Arabidopsis DIN9, MEE31; E. coli manA.
2) D-Mannose 6-phosphate <=> D-Mannose 1-phosphate. Reaction R01818 (manB, pmm-pgm, mannose-1-phosphate guanylyltransferase / phosphomannomutase, PMM), as in step 2 of reaction sequence 1.
3) D-Mannose 1-phosphate => GDP-mannose. Reaction R00885 (GMPP, manC, algA, mannose-1-phosphate guanylyltransferase / phosphomannomutase), as in step 3 of reaction sequence 1.

[Reaction sequence 3]
1) GDP-mannose => GDP-4-dehydro-6-deoxy-D-mannose. Reaction R00888: GDP-mannose <=> GDP-4-dehydro-6-deoxy-D-mannose + H2O [EC 4.2.1.47]. Catalysed by GDPmannose 4,6-dehydratase (gmd, GMDS, K01711). Genes: human GMDS; Arabidopsis MUR1, GMD1; E. coli gmd.
2) GDP-4-dehydro-6-deoxy-D-mannose => GDP-L-fucose. Reaction R05692: GDP-L-fucose + NADP+ <=> GDP-4-dehydro-6-deoxy-D-mannose + NADPH + H+ [EC 1.1.1.271]. Catalysed by GDP-L-fucose synthase (TSTA3, fcl, K02377). Genes: human GFUS; Arabidopsis GER2, GER1; E. coli fcl.

[Reaction sequence 4]
1) GDP-mannose => GDP-4-dehydro-6-deoxy-D-mannose. Reaction R00888 (gmd), as in step 1 of reaction sequence 3.
2) GDP-4-dehydro-6-deoxy-D-mannose <=> GDP-6-deoxy-D-mannose. Reaction R03397: GDP-6-deoxy-D-mannose + NAD+ <=> GDP-4-dehydro-6-deoxy-D-mannose + NADH + H+ [EC 1.1.1.187, 1.1.1.281]. Catalysed by GDP-4-dehydro-6-deoxy-D-mannose reductase (rmd, K15856). Alternatively: Reaction R03399: GDP-6-deoxy-D-mannose + NADP+ <=> GDP-4-dehydro-6-deoxy-D-mannose + NADPH + H+ [EC 1.1.1.187, 1.1.1.281]. Catalysed by GDP-4-dehydro-6-deoxy-D-mannose reductase (rmd, K15856).

[Reaction sequence 5]
1) GDP-mannose => GDP-4-dehydro-6-deoxy-D-mannose. Reaction R00888 (gmd), as in step 1 of reaction sequence 3.
2) GDP-4-dehydro-6-deoxy-D-mannose => GDP-6-deoxy-D-talose. Reaction R03396: GDP-6-deoxy-D-talose + NAD+ <=> GDP-4-dehydro-6-deoxy-D-mannose + NADH + H+ [EC 1.1.1.135, 1.1.1.187]. Catalysed by GDP-6-deoxy-D-talose 4-dehydrogenase (tld, K22252). Alternatively: Reaction R03398: GDP-6-deoxy-D-talose + NADP+ <=> GDP-4-dehydro-6-deoxy-D-mannose + NADPH + H+ [EC 1.1.1.135, 1.1.1.187]. Catalysed by GDP-6-deoxy-D-talose 4-dehydrogenase (tld, K22252).

[Further reactions]
  Reaction R00877: D-Mannose <=> D-Fructose [EC 5.3.1.7]. Enzyme: mannose isomerase.
  D-Fructose => D-Fructose 6-phosphate. Reaction R00760: ATP + D-Fructose <=> ADP + D-Fructose 6-phosphate [EC 2.7.1.1, 2.7.1.4]. Catalysed by hexokinase (HK, K00844); fructokinase (scrK, K00847). Genes: human HK1, HK2, HK3, HKDC1; budding yeast GLK1, EMI2, HXK1, HXK2, NGK1; Arabidopsis HXK3, HKL1, HXK2, ATHXK4, HXK1, HKL3, AT1G06020, AT1G06030, AT1G50390, AT1G66430, AT2G31390, AT3G59480, AT4G10260, AT5G51830; E. coli mak.
  D-Fructose 6-phosphate => D-Fructose 1,6-bisphosphate. Reaction R00756: ATP + D-Fructose 6-phosphate <=> ADP + D-Fructose 1,6-bisphosphate [EC 2.7.1.11]. Catalysed by 6-phosphofructokinase 1 (pfkA, PFK, K00850); 6-phosphofructokinase 2 (pfkB, K16370); ATP-dependent phosphofructokinase / diphosphate-dependent phosphofructokinase (pfk, pfp, K21071); 6-phosphofructokinase (PFK9, K24182). Genes: human PFKL, PFKM, PFKP; budding yeast PFK1, PFK2; Arabidopsis PFK5, PFK3, PFK1, PFK6, PFK2, PFK7, PFK4; E. coli pfkA, pfkB.
  D-Fructose 1,6-bisphosphate => D-Fructose 6-phosphate. Reaction R00762: D-Fructose 1,6-bisphosphate + H2O <=> D-Fructose 6-phosphate + Orthophosphate [EC 3.1.3.11]. Catalysed by fructose-1,6-bisphosphatase I / sedoheptulose-1,7-bisphosphatase (fbp-SEBP, K01086); fructose 1,6-bisphosphate aldolase/phosphatase (fbp, K01622); fructose-1,6-bisphosphatase II (glpX, K02446); fructose-1,6-bisphosphatase I (FBP, fbp, K03841); fructose-1,6-bisphosphatase III (fbp3, K04041); fructose-1,6-bisphosphatase II / sedoheptulose-1,7-bisphosphatase (glpX-SEBP, K11532); fructose-bisphosphatase (gpm2, K28849). Genes: human FBP1, FBP2; budding yeast FBP1; Arabidopsis FBP, HCEF1, AT5G64380; E. coli yggF, glpX, fbp.
  D-Fructose 6-phosphate <=> D-Fructose 1,6-bisphosphate. Reaction R00764: Diphosphate + D-Fructose 6-phosphate <=> Orthophosphate + D-Fructose 1,6-bisphosphate [EC 2.7.1.90]. Catalysed by diphosphate-dependent phosphofructokinase (pfp, PFP, K00895); ATP-dependent phosphofructokinase / diphosphate-dependent phosphofructokinase (pfk, pfp, K21071). Genes: Arabidopsis AT1G12000, AT1G20950, AT1G76550, MEE51.
  D-Fructose 1,6-bisphosphate <=> D-Glyceraldehyde 3-phosphate. Reaction R01068: D-Fructose 1,6-bisphosphate <=> Glycerone phosphate + D-Glyceraldehyde 3-phosphate [EC 4.1.2.13]. Catalysed by fructose 1,6-bisphosphate aldolase/phosphatase (fbp, K01622); fructose-bisphosphate aldolase, class I (ALDO, K01623); fructose-bisphosphate aldolase, class II (FBA, fbaA, K01624); fructose-bisphosphate aldolase, class I (fbaB, K11645); fructose-bisphosphate aldolase / 6-deoxy-5-ketofructose 1-phosphate synthase (K16305); fructose-bisphosphate aldolase / 2-amino-3,7-dideoxy-D-threo-hept-6-ulosonate synthase (K16306). Genes: human ALDOA, ALDOB, ALDOC; budding yeast FBA1; Arabidopsis PDE345, FBA1, FBA6, FBA8, FBA7, FBA5, FBA2, FBA4; E. coli fbaA, fbaB.
  Reaction R01015: D-Glyceraldehyde 3-phosphate <=> Glycerone phosphate [EC 5.3.1.1]. Catalysed by triosephosphate isomerase (TIM) (TPI, tpiA, K01803). Genes: human TPI1; budding yeast TPI1; Arabidopsis TIM, TPI; E. coli tpiA.
  D-Fructose 6-phosphate => beta-D-Fructose 2,6-bisphosphate. Reaction R13202: ATP + D-Fructose 6-phosphate <=> ADP + beta-D-Fructose 2,6-bisphosphate [EC 2.7.1.105]. Catalysed by 6-phosphofructo-2-kinase (PFK, K00900). Genes: budding yeast PFK26, PFK27.
  beta-D-Fructose 2,6-bisphosphate => D-Fructose 6-phosphate. Reaction R00763: beta-D-Fructose 2,6-bisphosphate + H2O <=> D-Fructose 6-phosphate + Orthophosphate [EC 3.1.3.46]. Catalysed by 6-phosphofructo-2-kinase / fructose-2,6-biphosphatase 3 (PFKFB3, K01103); fructose-2,6-bisphosphatase (TIGAR, K14634); 6-phosphofructo-2-kinase / fructose-2,6-biphosphatase 1 (PFKFB1, K19028); 6-phosphofructo-2-kinase / fructose-2,6-biphosphatase 2 (PFKFB2, K19029); 6-phosphofructo-2-kinase / fructose-2,6-biphosphatase 4 (PFKFB4, K19030). Genes: human PFKFB1, PFKFB2, PFKFB3, PFKFB4, TIGAR; budding yeast FBP26, YLR345W; Arabidopsis F2KP.
  beta-D-Fructose 2,6-bisphosphate => beta-D-Fructose 2-phosphate. Reaction R02730: beta-D-Fructose 2,6-bisphosphate + H2O <=> beta-D-Fructose 2-phosphate + Orthophosphate [EC 3.1.3.54]. Enzyme: fructose-2,6-bisphosphate 6-phosphatase.
  beta-D-Fructose 2-phosphate => D-Fructose. Reaction R00872: beta-D-Fructose 2-phosphate + H2O <=> D-Fructose + Orthophosphate [EC 3.1.3.-].
  D-Fructose => D-Fructose 1-phosphate. Reaction R00866: ATP + D-Fructose <=> ADP + D-Fructose 1-phosphate [EC 2.7.1.3]. Catalysed by ketohexokinase (KHK, K00846); ketohexokinase (khk, K27475). Genes: human KHK.
  Reaction R02568: D-Fructose 1-phosphate <=> Glycerone phosphate + D-Glyceraldehyde [EC 4.1.2.13]. Catalysed by fructose 1,6-bisphosphate aldolase/phosphatase (fbp, K01622); fructose-bisphosphate aldolase, class I (ALDO, K01623); fructose-bisphosphate aldolase, class II (FBA, fbaA, K01624); fructose-bisphosphate aldolase, class I (fbaB, K11645); fructose-bisphosphate aldolase / 6-deoxy-5-ketofructose 1-phosphate synthase (K16305); fructose-bisphosphate aldolase / 2-amino-3,7-dideoxy-D-threo-hept-6-ulosonate synthase (K16306). Genes: human ALDOA, ALDOB, ALDOC; budding yeast FBA1; Arabidopsis PDE345, FBA1, FBA6, FBA8, FBA7, FBA5, FBA2, FBA4; E. coli fbaA, fbaB.
  D-Glyceraldehyde => D-Glyceraldehyde 3-phosphate. Reaction R01059: ATP + D-Glyceraldehyde <=> ADP + D-Glyceraldehyde 3-phosphate [EC 2.7.1.28]. Catalysed by triose/dihydroxyacetone kinase / FAD-AMP lyase (cyclizing) (DAK, TKFC, K00863). Genes: human TKFC; budding yeast DAK2, DAK1; Arabidopsis AT1G48430.
  D-Fructose 1-phosphate => D-Fructose 1,6-bisphosphate. Reaction R13203: ATP + D-Fructose 1-phosphate <=> ADP + D-Fructose 1,6-bisphosphate [EC 2.7.1.56]. Catalysed by 1-phosphofructokinase (fruK, K00882). Genes: E. coli fruK.
  D-Fructose => D-Fructose 1-phosphate. Reaction R03232: Protein N(pi)-phospho-L-histidine + D-Fructose <=> Protein histidine + D-Fructose 1-phosphate [EC 2.7.1.202]. Catalysed by fructose PTS system EIIA component (fruB, K02768); fructose PTS system EIIB component (fruAb, K02769); fructose PTS system EIIBC or EIIC component (fruA, K02770); fructose PTS system EIID component (levG, K02771); fructose PTS system EIIA component (levD, K11194); fructose PTS system EIIB component (levE, K11195); fructose PTS system EIIC component (levF, K11196). Genes: E. coli fruA.
  beta-D-Fructose 2,6-bisphosphate => beta-D-Fructose 6-phosphate. Reaction R02731: beta-D-Fructose 2,6-bisphosphate + H2O <=> beta-D-Fructose 6-phosphate + Orthophosphate [EC 3.1.3.46]. Catalysed by 6-phosphofructo-2-kinase / fructose-2,6-biphosphatase 3 (PFKFB3, K01103); fructose-2,6-bisphosphatase (TIGAR, K14634). Genes: human PFKFB1, PFKFB2, PFKFB3, PFKFB4, TIGAR; Arabidopsis F2KP.
  D-Mannose => D-Mannose 6-phosphate. Reaction R02630: Protein N(pi)-phospho-L-histidine + D-Mannose <=> Protein histidine + D-Mannose 6-phosphate [EC 2.7.1.191]. Catalysed by mannose PTS system EIIA component (manXa, K02793); mannose PTS system EIIAB component (manX, K02794); mannose PTS system EIIC component (manY, K02795); mannose PTS system EIID component (manZ, K02796); mannose PTS system EIIBCA component (manP, K25814). Genes: E. coli manX, manY, manZ.
  D-Mannose 1-phosphate => GDP-mannose. Reaction R00883: GDP + D-Mannose 1-phosphate <=> Orthophosphate + GDP-mannose [EC 2.7.7.22]. Enzyme: mannose-1-phosphate guanylyltransferase (GDP).
  GDP-mannose => GDP-D-mannuronate. Reaction R00880: GDP-mannose + H2O + 2 NAD+ <=> GDP-D-mannuronate + 2 NADH + 2 H+ [EC 1.1.1.132]. Catalysed by GDP-mannose 6-dehydrogenase (algD, K00066).
  GDP-D-mannuronate => (beta-D-Mannuronate)n. Reaction R08692: GDP-D-mannuronate + (beta-D-Mannuronate)n <=> (beta-D-Mannuronate)n + GDP [EC 2.4.1.33]. Catalysed by mannuronan synthase (alg8, K19290); mannuronan synthase (alg44, K19291).
  Reaction R08693: (beta-D-Mannuronate)n <=> (Alginate)n [EC 5.1.3.37]. Catalysed by mannuronan 5-epimerase (algG, K01795).
  Reaction R03706: (Alginate)n <=> Oligouronide with 4-deoxy-alpha-L-erythro-hex-4-enopyranuronosyl group [EC 4.2.2.11, 4.2.2.3]. Catalysed by poly(beta-D-mannuronate) lyase (algL, K01729).
  GDP-mannose => D-Mannose 1-phosphate. Reaction R00881: GDP-mannose + H2O <=> GMP + D-Mannose 1-phosphate [EC 3.6.1.21, 3.6.1.-]. Enzyme: ADP-sugar diphosphatase.
  GDP-mannose => Mannan. Reaction R00887: GDP-mannose + Mannan(n) <=> GDP + Mannan(n+1) [EC 2.4.1.-].
  Mannan => D-Mannose. Reaction R05816: Mannan + H2O <=> D-Mannose + Mannan [EC 3.2.1.137, 3.2.1.77]. Enzyme: mannan exo-1,2-1,6-alpha-mannosidase.
  GDP-mannose => 1,4-beta-D-Mannan. Reaction R00890: GDP-mannose + 1,4-beta-D-Mannan <=> GDP + 1,4-beta-D-Mannan [EC 2.4.1.-].
  1,4-beta-D-Mannan => D-Mannose. Reaction R01332: 1,4-beta-D-Mannan + (n-1) H2O <=> n D-Mannose [EC 3.2.1.25, 3.2.1.78]. Catalysed by mannan endo-1,4-beta-mannosidase (gmuG, K01218); mannan endo-1,4-beta-mannosidase (MAN, K19355). Genes: Arabidopsis MAN1, MAN2, AT3G10890, AT3G10900, AT3G30540, MAN5, MAN6, MAN7.
  GDP-mannose => 2-(alpha-D-Mannosyl)-3-phosphoglycerate. Reaction R05768: GDP-mannose + 3-Phospho-D-glycerate <=> GDP + 2-(alpha-D-Mannosyl)-3-phosphoglycerate [EC 2.4.1.217]. Catalysed by mannosyl-3-phosphoglycerate synthase (K05947).
  2-(alpha-D-Mannosyl)-3-phosphoglycerate => 2-O-(alpha-D-Mannosyl)-D-glycerate. Reaction R05790: 2-(alpha-D-Mannosyl)-3-phosphoglycerate + H2O <=> 2-O-(alpha-D-Mannosyl)-D-glycerate + Orthophosphate [EC 3.1.3.70]. Catalysed by mannosyl-3-phosphoglycerate phosphatase (K07026). Genes: E. coli yedP.
  GDP-mannose => 2-O-(alpha-D-Mannosyl)-D-glycerate. Reaction R09666: GDP-mannose + D-Glycerate <=> GDP + 2-O-(alpha-D-Mannosyl)-D-glycerate [EC 2.4.1.269]. Catalysed by mannosylglycerate synthase (mgs, K18818).
  Fructan => D-Fructose. Reaction R00879: Fructan(n+1) + H2O <=> D-Fructose + Fructan(n) [EC 3.2.1.80]. Catalysed by fructan beta-fructosidase (fruA, K03332).
  Reaction R02437: L-Rhamnose <=> L-Rhamnulose [EC 5.3.1.14]. Catalysed by L-rhamnose isomerase (rhaA, K01813); L-rhamnose isomerase / sugar isomerase (rhaA, K01820). Genes: E. coli rhaA.
  L-Rhamnulose => L-Rhamnulose 1-phosphate. Reaction R03014: ATP + L-Rhamnulose <=> ADP + L-Rhamnulose 1-phosphate [EC 2.7.1.5]. Catalysed by rhamnulokinase (rhaB, K00848). Genes: E. coli rhaB.
  L-Rhamnulose 1-phosphate => (S)-Lactaldehyde + Glycerone phosphate. Reaction R02263: L-Rhamnulose 1-phosphate <=> Glycerone phosphate + (S)-Lactaldehyde [EC 4.1.2.19]. Catalysed by rhamnulose-1-phosphate aldolase (rhaD, K01629). Genes: E. coli rhaD.
  Reaction R02438: L-Rhamnose <=> L-Rhamnofuranose.
  L-Rhamnofuranose => L-Rhamnono-1,4-lactone. Reaction R03942: L-Rhamnofuranose + NAD+ <=> L-Rhamnono-1,4-lactone + NADH + H+ [EC 1.1.1.173]. Catalysed by L-rhamnose 1-dehydrogenase (LRA1, K18337).
  L-Rhamnono-1,4-lactone => L-Rhamnonate. Reaction R03772: L-Rhamnono-1,4-lactone + H2O <=> L-Rhamnonate [EC 3.1.1.65]. Catalysed by L-rhamnono-1,4-lactonase (LRA2, K18338).
  L-Rhamnonate => 2-Dehydro-3-deoxy-L-rhamnonate. Reaction R03774: L-Rhamnonate <=> 2-Dehydro-3-deoxy-L-rhamnonate + H2O [EC 4.2.1.90]. Catalysed by L-rhamnonate dehydratase (LRA3, rhmD, K12661). Genes: E. coli rhmD.
  2-Dehydro-3-deoxy-L-rhamnonate => (S)-Lactaldehyde. Reaction R02261: 2-Dehydro-3-deoxy-L-rhamnonate <=> (S)-Lactaldehyde + Pyruvate [EC 4.1.2.53]. Catalysed by 2-dehydro-3-deoxy-L-rhamnonate aldolase (rhmA, K12660); 2-keto-3-deoxy-L-rhamnonate aldolase (LRA4, K18339). Genes: E. coli yfaU.
  2-Dehydro-3-deoxy-L-rhamnonate => 2,4-Diketo-3-deoxy-L-fuconate. Reaction R11339: 2-Dehydro-3-deoxy-L-rhamnonate + NAD+ <=> 2,4-Diketo-3-deoxy-L-fuconate + NADH + H+ [EC 1.1.1.401]. Catalysed by 2-dehydro-3-deoxy-L-rhamnonate dehydrogenase (NAD+) (lra5, K21883).
  2,4-Diketo-3-deoxy-L-fuconate => (S)-Lactate. Reaction R10691: 2,4-Diketo-3-deoxy-L-fuconate + H2O <=> (S)-Lactate + Pyruvate [EC 3.7.1.26]. Catalysed by 2,4-didehydro-3-deoxy-L-rhamnonate hydrolase (lra6, K18336).
  ADP-mannose => D-Mannose 1-phosphate. Reaction R02677: ADP-mannose + H2O <=> AMP + D-Mannose 1-phosphate [EC 3.6.1.21]. Catalysed by ADP-sugar diphosphatase (NUDX14, K18447). Genes: Arabidopsis NUDX14.
  L-Sorbose => D-Sorbitol. Reaction R02925: D-Sorbitol + FAD <=> FADH2 + L-Sorbose [EC 1.1.99.21]. Catalysed by D-sorbitol/glycerol dehydrogenase (acceptor) large subunit (sldA, K08261); D-sorbitol/glycerol dehydrogenase (acceptor) small subunit (sldB, K28751).
  D-Sorbitol <=> D-Fructose. Reaction R00875: D-Sorbitol + NAD+ <=> D-Fructose + NADH + H+ [EC 1.1.1.14, 1.1.1.15, 1.1.1.-]. Catalysed by L-iditol 2-dehydrogenase (SORD, gutB, K00008); galactitol 2-dehydrogenase / sorbitol dehydrogenase (gdh, sorbD, K21620). Genes: human SORD; budding yeast SOR2, SOR1; Arabidopsis AT5G51970; E. coli ydjJ.
  D-Sorbitol <=> alpha-D-Glucose. Reaction R01787: D-Sorbitol + NADP+ <=> alpha-D-Glucose + NADPH + H+ [EC 1.1.1.21]. Catalysed by aldehyde reductase (AKR1B, K00011). Genes: human AKR1B1, AKR1B15, AKR1B10.
  Reaction R00878: alpha-D-Glucose <=> D-Fructose [EC 5.3.1.5]. Catalysed by xylose isomerase (xylA, K01805). Genes: Arabidopsis AT5G57655; E. coli xylA.
  D-Sorbitol => Sorbitol 6-phosphate. Reaction R05820: Protein N(pi)-phospho-L-histidine + D-Sorbitol <=> Protein histidine + Sorbitol 6-phosphate [EC 2.7.1.198]. Catalysed by glucitol/sorbitol PTS system EIIA component (srlB, K02781); glucitol/sorbitol PTS system EIIB component (srlE, K02782); glucitol/sorbitol PTS system EIIC component (srlA, K02783). Genes: E. coli srlB, srlE, srlA.
  Sorbitol 6-phosphate <=> Sorbose 1-phosphate. Reaction R03234: Sorbitol 6-phosphate + NADP+ <=> Sorbose 1-phosphate + NADPH + H+ [EC 1.1.1.-]. Catalysed by L-sorbose 1-phosphate reductase (sorE, K19956). Genes: E. coli yggP.
  Sorbitol 6-phosphate <=> D-Fructose 6-phosphate. Reaction R07133: Sorbitol 6-phosphate + NAD+ <=> D-Fructose 6-phosphate + NADH + H+ [EC 1.1.1.140]. Catalysed by sorbitol-6-phosphate 2-dehydrogenase (srlD, K00068). Genes: E. coli srlD.
  D-Sorbitol => alpha-D-Glucose. Reaction R11620: D-Sorbitol + Oxygen <=> alpha-D-Glucose + Hydrogen peroxide [EC 1.1.3.41]. Catalysed by alditol oxidase (xyoA, aldO, K00594).
  L-Fucose => L-Fucose 1-phosphate. Reaction R03161: ATP + L-Fucose <=> ADP + L-Fucose 1-phosphate [EC 2.7.1.52]. Catalysed by fucokinase (FUK, K05305). Genes: human FCSK.
  L-Fucose 1-phosphate <=> GDP-L-fucose. Reaction R01951: GTP + L-Fucose 1-phosphate <=> Diphosphate + GDP-L-fucose [EC 2.7.7.30]. Catalysed by fucose-1-phosphate guanylyltransferase (FPGT, K00976). Genes: human FPGT.
  Reaction R03163: L-Fucose <=> L-Fuculose [EC 5.3.1.25, 5.3.1.3]. Catalysed by L-fucose/D-arabinose isomerase (fucI, K01818). Genes: E. coli fucI.
  L-Fuculose => L-Fuculose 1-phosphate. Reaction R03241: ATP + L-Fuculose <=> ADP + L-Fuculose 1-phosphate [EC 2.7.1.51]. Catalysed by L-fuculokinase (fucK, K00879). Genes: E. coli fucK.
  L-Fuculose 1-phosphate => (S)-Lactaldehyde + Glycerone phosphate. Reaction R02262: L-Fuculose 1-phosphate <=> Glycerone phosphate + (S)-Lactaldehyde [EC 4.1.2.17]. Catalysed by L-fuculose-phosphate aldolase (fucA, K01628). Genes: E. coli fucA.
  D-Allose => D-Allose 6-phosphate. Reaction R03576: ATP + D-Allose <=> ADP + D-Allose 6-phosphate [EC 2.7.1.55]. Catalysed by allose kinase (alsK, K00881). Genes: E. coli alsK.
  Reaction R09030: D-Allose 6-phosphate <=> D-Allulose 6-phosphate [EC 5.3.1.6]. Catalysed by ribose 5-phosphate isomerase B (rpiB, K01808). Genes: E. coli rpiB.
  Reaction R09031: D-Allulose 6-phosphate <=> D-Fructose 6-phosphate [EC 5.1.3.-]. Catalysed by D-allulose-6-phosphate 3-epimerase (alsE, K17195). Genes: E. coli alsE.
  L-Sorbose => Sorbose 1-phosphate. Reaction R04076: Protein N(pi)-phospho-L-histidine + L-Sorbose <=> Protein histidine + Sorbose 1-phosphate [EC 2.7.1.206]. Catalysed by sorbose PTS system EIIA component (sorF, sorA, K02812); sorbose PTS system EIIB component (sorB, K02813); sorbose PTS system EIIC component (sorA, sorC, K02814); sorbose PTS system EIID component (sorM, sorD, K02815).
  L-Sorbose => D-Sorbitol. Reaction R07346: D-Sorbitol + NADP+ <=> L-Sorbose + NADPH + H+ [EC 1.1.1.289]. Catalysed by sorbose reductase (SOU1, K17742); sorbose reductase (sr, K19633).
  L-Fucose => L-Fucono-1,5-lactone. Reaction R08926: L-Fucose + NAD+ <=> L-Fucono-1,5-lactone + NADH + H+ [EC 1.1.1.122]. Catalysed by D-threo-aldose 1-dehydrogenase (K00064); D-threo-aldose 1-dehydrogenase (HSD17B14, K28472). Genes: human HSD17B14.
  L-Fucono-1,5-lactone => L-Fuconate. Reaction R10689: L-Fucono-1,5-lactone + H2O <=> L-Fuconate [EC 3.1.1.120, 3.1.1.-]. Catalysed by L-fucono-1,5-lactonase (K07046).
  L-Fuconate => 2-Dehydro-3-deoxy-L-fuconate. Reaction R03688: L-Fuconate <=> 2-Dehydro-3-deoxy-L-fuconate + H2O [EC 4.2.1.68]. Catalysed by L-fuconate dehydratase (fucD, K18334). Genes: human ENOSF1.
  2-Dehydro-3-deoxy-L-fuconate => 2,4-Diketo-3-deoxy-L-fuconate. Reaction R10690: 2-Dehydro-3-deoxy-L-fuconate + NAD+ <=> 2,4-Diketo-3-deoxy-L-fuconate + NADH + H+ [EC 1.1.1.434, 1.1.1.-]. Catalysed by 2-dehydro-3-deoxy-L-fuconate 4-dehydrogenase (K18335).
  2-Dehydro-3-deoxy-L-fuconate => (S)-Lactaldehyde. Reaction R13181: 2-Dehydro-3-deoxy-L-fuconate <=> Pyruvate + (S)-Lactaldehyde [EC 4.1.2.64]. Catalysed by 2-dehydro-3-deoxy-L-fuconate aldolase (fucH, K26911).
  Reaction R10764: alpha-L-Fucopyranose <=> beta-L-Fucopyranose [EC 5.1.3.29]. Catalysed by L-fucose mutarotase (fucU, FUOM, K02431). Genes: human FUOM; E. coli fucU.
  beta-L-Fucopyranose => L-Fucono-1,5-lactone. Reaction R13105: beta-L-Fucopyranose + NADP+ <=> L-Fucono-1,5-lactone + NADPH + H+ [EC 1.1.1.435]. Catalysed by L-fucose dehydrogenase (K18333).
  L-Rhamnose => L-Rhamnono-1,4-lactone. Reaction R10788: L-Rhamnose + NADP+ <=> L-Rhamnono-1,4-lactone + NADPH + H+ [EC 1.1.1.377, 1.1.1.378]. Catalysed by L-rhamnose 1-dehydrogenase (LRA1, K18337).
  L-Rhamnose => L-Rhamnono-1,4-lactone. Reaction R10995: L-Rhamnose + NAD+ <=> L-Rhamnono-1,4-lactone + NADH + H+ [EC 1.1.1.378]. Catalysed by L-rhamnose 1-dehydrogenase (LRA1, K18337).
  D-Mannitol 1-phosphate <=> D-Fructose 6-phosphate. Reaction R00758: D-Mannitol 1-phosphate + NAD+ <=> D-Fructose 6-phosphate + NADH + H+ [EC 1.1.1.17]. Catalysed by mannitol-1-phosphate 5-dehydrogenase (mtlD, K00009). Genes: E. coli mtlD.
  Mannitol => D-Fructose. Reaction R00865: Mannitol + 2 Ferricytochrome c <=> D-Fructose + 2 Ferrocytochrome c + 2 H+ [EC 1.1.2.2]. Enzyme: mannitol dehydrogenase (cytochrome).
  Mannitol <=> D-Fructose. Reaction R00868: Mannitol + NAD+ <=> D-Fructose + NADH + H+ [EC 1.1.1.11, 1.1.1.67]. Catalysed by D-arabinitol 4-dehydrogenase (dalD, K00007); mannitol 2-dehydrogenase (mtlK, MAN, K00045); mannitol 2-dehydrogenase (mscM, K27924). Genes: budding yeast DSF1, MAN2.
  Mannitol <=> D-Fructose. Reaction R00870: Mannitol + NADP+ <=> D-Fructose + NADPH + H+ [EC 1.1.1.138]. Catalysed by mannitol 2-dehydrogenase (NADP+) (LXR1, K28607).
  D-Mannitol 1-phosphate <=> Mannitol. Reaction R02167: D-Mannitol 1-phosphate + H2O <=> Mannitol + Orthophosphate [EC 3.1.3.22]. Catalysed by mannitol-1-/sugar-/sorbitol-6-phosphatase (hxpA, K19270); mannitol-1-/sugar-/sorbitol-6-/2-deoxyglucose-6-phosphatase (hxpB, K24204). Genes: E. coli hxpA, hxpB.
  Mannitol => D-Mannitol 1-phosphate. Reaction R02704: Protein N(pi)-phospho-L-histidine + Mannitol <=> Protein histidine + D-Mannitol 1-phosphate [EC 2.7.1.197]. Catalysed by mannitol PTS system EIIA component (cmtB, K02798); mannitol PTS system EIICBA or EIICB component (mtlA, cmtA, K02800). Genes: E. coli cmtB, cmtA, mtlA.
  Reaction R13144: L-Fucose <=> beta-L-Fucopyranose. Non-enzymatic.
  Reaction R13645: L-Fucose <=> alpha-L-Fucopyranose. Non-enzymatic.

[Other orthologs on the map]
  mannose isomerase (K29027) [EC 5.3.1.7]
  L-fucose mutarotase (K29028) [EC 5.1.3.29]

The pathway described above: Fructose and mannose metabolism
KEGG reference pathway map00051
Class: Metabolism > Carbohydrate metabolism

[Modules]
  Ascorbate biosynthesis, plants, fructose-6P => ascorbate (M00114)
  GDP-L-Fuc biosynthesis, GDP-Man => GDP-L-Fuc (M01016)
  GDP-Man biosynthesis, Man => GDP-Man (M01015)
  GDP-Man biosynthesis, Fru-6P => GDP-Man (M01000)
  GDP-D-Rha biosynthesis, GDP-Man => GDP-D-Rha (M01018)
  GDP-6-deoxy-Tal biosynthesis, GDP-Man => GDP-6-deoxy-Tal (M01019)

[Related pathways]
  Glycolysis / Gluconeogenesis (map00010)
  Galactose metabolism (map00052)
  Ascorbate and aldarate metabolism (map00053)
  N-Glycan biosynthesis (map00510)
  Amino sugar and nucleotide sugar metabolism (map00520)
  Pyruvate metabolism (map00620)

[Cross-references]
  GO: 0006000 0006013
